Pathway figure: Axon navigation pathway targeting by miRNAs that differentially associate with Ago2 in an activity-dependent manner
Paper: NMDA receptor-dependent regulation of miRNA expression and association with Argonaute during LTP in vivo. Balagopal Pai, et al. Front Cell Neurosci. 2013;7:285. PMC3888942, F6
Automatic matches of the figure's words to Homo sapiens gene names (unchecked): ROCK2, RHOA, FYN, NGEF, EPHB1, EPHB2, KRAS, EFNB1, RGS3, CXCR4, ROBO2, SLIT2, ROBO1, ROBO3, CDK5, FES, PLXNA2, LIMK2, RAC1, RND1, RHO, L1CAM, PLXNB2, SEMA7A

Caption: Axon navigation pathway targeting by miRNAs that differentially associate with Ago2 in an activity-dependent manner. Genes targeted by miRNAs that differentially associate with Ago2 in an activity-dependent manner are color coded by whether they are targeted by enhanced (green box), depleted (red box), or by both enhanced and depleted miRNAs (brown box). The involvement of all four guidance molecule families and their convergence on signal transduction systems classically associated with activity-dependent synaptic plasticity suggests an important role for these receptor mediated signaling pathways in plasticity.
